Hydroxyurea
Gallus gallus, Comparative Toxicogenomics Database, MeSH D006918

Interactions in context:
- RNF4 protein results in decreased susceptibility to Hydroxyurea (PMID 22661230)

Effects on cell and tissue processes:
- Hydroxyurea results in increased positive regulation of cell death, in Lymphoid Progenitor Cells, Cell Line, Tumor (PMID 22661230)
- RNF4 protein inhibits the reaction [Hydroxyurea results in increased positive regulation of cell death], in Lymphoid Progenitor Cells, Cell Line, Tumor (PMID 22661230)
